LMF1: pathway-derived functional interactions
Reactome functional interaction network. Organism: Homo sapiens.

- LMF1 is functionally linked, without direction, to [same complex, shared input] LIPC.